A KEGG ortholog group

Functional classification
KEGG Orthology (KO) > Brite Hierarchies > Protein families: signaling and cellular processes > Ion channels
Ion channels > Voltage-gated cation channels > Potassium channel, voltage-gated (Kv)

This ortholog is potassium voltage-gated channel subfamily G member 2.
KEGG ortholog K04901
Symbol: KCNG2, KV6.2

Genes in model organisms
Homo sapiens (human): KCNG2
Mus musculus (house mouse): Kcng2
Rattus norvegicus (rat): Kcng2
Danio rerio (zebrafish): kcng2

Cross-references
GO: 0005251
TC: 1.A.1.2

References
Zhu XR et al. Structural and functional characterization of Kv6.2 a new gamma-subunit of voltage-gated potassium channel. Receptors Channels 6:337-50 (1999) PMID:10551266
Fantozzi I et al. Bone morphogenetic protein-2 upregulates expression and function of voltage-gated K+ channels in human pulmonary artery smooth muscle cells. Am J Physiol Lung Cell Mol Physiol 291:L993-1004 (2006) PMID:16815889
